MNXR179470: RXN-5482

Reaction: UDP-beta-L-rhamnose (MNXM1104675) + NADP(+) (MNXM5) = UDP-alpha-D-glucose (MNXM1364019) + NADPH (MNXM738702)
Not balanced or not checked.

The same reaction in each source database:
- ModelSEED rxn30858 (RXN-5482; reac_828): NADPH + UDP-glucose = NADP + UDP-L-rhamnose
